SCC3 (Sister Chromatid Cohesion (homologs of C. Elegans SCC3))
Signalling relations curated in SPIKE. Organism: Homo sapiens.
Also called stromal antigen (1,2,3) 

Family with members: STAG1, STAG2, STAG3